Type: synthetic organic

Targets:
1. CoV 3C-like (main) protease (inhibitor, inhibition; pIC50 7.7; sars-cov-2)
2. CoV 3C-like (main) protease (inhibitor, inhibition; pIC50 8.3; sars-cov-2)

Ligand: NVP-EGT710